Organism: Homo sapiens
Source: PhosphoSitePlus regulatory sites

Modified sites with a known effect (4):
- S15 phosphorylation: FSLLRGPsWDPFRDW | function: protein degradation; protein stabilization; molecular association, regulation; enzymatic activity, inhibited; phosphorylation; sumoylation; intracellular localization; protein conformation | process: carcinogenesis, induced; apoptosis, altered; signaling pathway regulation; transcription, altered; autophagy, induced; cell growth, induced; apoptosis, inhibited; autophagy, inhibited; cytoskeletal reorganization; transcription, inhibited; cell growth, altered | protein binding: p53 (induced); HSF1 (disrupted); hnRNP D0 (disrupted); LASS1 (induced); HSP27 (disrupted); HER2 (induced) | note: induces lysophagy; inhibits mitophagy | PMID 11383510; 12367505; 15581903; 18477563; 19597476; 21245386; 21989268; 23950959; 32545363; 32570757; 34477462; 34516752; 34851698; 36701233; 37689067
- S78 phosphorylation: PAYSRALsRQLSSGV | function: protein degradation; molecular association, regulation; enzymatic activity, inhibited; phosphorylation; activity, induced; sumoylation; ubiquitination; intracellular localization; protein conformation | process: cell cycle regulation; carcinogenesis, induced; apoptosis, altered; cell motility, induced; signaling pathway regulation; transcription, altered; autophagy, induced; cell differentiation, induced; cell growth, induced; apoptosis, inhibited; autophagy, inhibited; cytoskeletal reorganization; transcription, inhibited; cell growth, altered | protein binding: TRAF6 (disrupted); p53 (induced); hnRNP D0 (disrupted); LASS1 (induced); HER2 (induced); TPM1 (induced); HSF1 (disrupted); HSP27 (disrupted) | other binding: RNA (disrupted) | note: induces lysophagy; inhibits mitophagy | PMID 11383510; 11912188; 12367505; 14749215; 15581903; 18477563; 18720982; 18950704; 19597476; 21245386; 32545363; 34477462; 34498800; 34516752; 34851698; 35000271; 35499078; 36701233; 37689067
- S82 phosphorylation: RALSRQLsSGVSEIR | function: protein degradation; molecular association, regulation; enzymatic activity, inhibited; phosphorylation; activity, induced; sumoylation; ubiquitination; intracellular localization; protein conformation | process: carcinogenesis, induced; apoptosis, altered; cell motility, induced; signaling pathway regulation; transcription, altered; autophagy, induced; cell differentiation, induced; cell growth, induced; apoptosis, inhibited; autophagy, inhibited; cytoskeletal reorganization; transcription, inhibited; cell growth, altered | protein binding: TRAF6 (disrupted); p53 (induced); hnRNP D0 (disrupted); LASS1 (induced); TPM1 (induced); HSF1 (disrupted); HSP27 (disrupted); Akt1 (disrupted) | other binding: RNA (disrupted) | note: induces lysophagy; inhibits mitophagy | PMID 11383510; 11912188; 12367505; 12740362; 14749215; 15581903; 18477563; 18950704; 19597476; 21245386; 21989268; 32570757; 34477462; 34498800; 34516752; 34851698; 35000271; 35499078; 36260112; 36701233; 37689067
- S83 phosphorylation: ALSRQLSsGVSEIRH | function: molecular association, regulation | process: cell differentiation, induced | protein binding: Tau (induced) | PMID 31974309; 34581912

Protein: HSPB1 (heat shock protein family B (small) member 1)
Protein type: Chaperone; Heat shock protein; Motility/polarity/chemotaxis; SUMO LIGASE; SUMO ligase
UniProt: P04792
